Possible Homo sapiens genes, matched automatically to the figure's text: SMAD3, SMAD2, SMAD4, ATF4, KLF10, PIK3IP1, LEFTY2

Caption: GR Ser134 phosphorylation creates a feedforward signaling loop that potentiates further activation of the p38 MAPK pathway downstream of TGFβ1 in TNBC models. Schematic of the conserved three kinase cascade that represents the p38 MAPK module (i.e., MAP3K5, MEK3/6, and p38 MAPK) and known cooperation between 14-3-3ζ and MAP3K5 []. Cellular stress as well as TME-derived factors (TGFβ1) input to activation of SMADs and p38 MAPK signaling, resulting in phosphorylation of GR on Ser134. Ligand-independent pS134-GR target genes include key components of the p38 MAPK pathway (MAP3K5) needed for intact p38 signaling. Potential cooperation of 14-3-3ζ and pS134-GR with the SMAD-dependent arm of the TGFβ1 signaling pathway is shown (dotted two-way arch under question mark).
Paper: Glucocorticoid receptors are required effectors of TGFβ1-induced p38 MAPK signaling to advanced cancer phenotypes in triple-negative breast cancer. Carlos Perez Kerkvliet, et al. Breast Cancer Res. 2020;22:39. PMC7193415, F8
Pathway figure: GR Ser134 phosphorylation creates a feedforward signaling loop that potentiates further activation of the p38 MAPK pathway downstream of TGFB1 in TNBC models
